2-Acyl-sn-glycerol 3-phosphate (cpd12439) in ModelSEED biochemistry

formula C4H6O7PR, charge -2, mass 199.0; SMILES *C(=O)O[C@H](CO)COP(=O)([O-])[O-]

Synonyms: 2-(hexadecenoyl)-sn-glycero-3-phosphate(2-); 2-acyl-sn-glycerol 3-phosphate(2-); 2-acyl-sn-glycerol 3P; 2-hexadecenoyl-sn-glycero-3-phosphate; a 2-acyl-sn-glycerol 3-phosphate

KEGG C03974; ChEBI 64982, 77810

Formed in:
- ATP + 2-Glyceride <=> ADP + H+ + 2-Acyl-sn-glycerol 3-phosphate (rxn06234, EC 2.7.1.94)
- Glycerol-3-phosphate + Acyl-CoA <=> CoA + 2-Acyl-sn-glycerol 3-phosphate (rxn07173, EC 2.3.1.198)
- Glycerol-3-phosphate + an acyl-CoA <=> CoA + 2-Acyl-sn-glycerol 3-phosphate (rxn50208)
- ATP + a 2-acylglycerol <=> ADP + H+ + 2-Acyl-sn-glycerol 3-phosphate (rxn51075)
- H2O + L-PHOSPHATIDATE <=> Carboxylic acid + 2-Acyl-sn-glycerol 3-phosphate (rxn51335)
- H2O + a 2-acyl-sn-glycero-3-phosphocholine <=> H+ + Choline + 2-Acyl-sn-glycerol 3-phosphate (rxn51429)
- H2O + a 2-acyl-sn-glycero-3-phospho-L-serine <=> L-Serine + H+ + 2-Acyl-sn-glycerol 3-phosphate (rxn51430)
- H2O + a 1,2-diacyl-sn-glycero-3-phosphate <=> Carboxylic acid + 2-Acyl-sn-glycerol 3-phosphate (rxn51952)
Consumed in:
- Acyl-CoA + 2-Acyl-sn-glycerol 3-phosphate <=> CoA + 1,2-diacyl-sn-glycerol 3-phosphate (rxn06141, EC 2.3.1.52)
- 2-Acyl-sn-glycerol 3-phosphate + an acyl-CoA <=> CoA + a 1,2-diacyl-sn-glycero-3-phosphate (rxn48892)